SLC5A5
Type: protein
Organism: Homo sapiens
Identifier: Q92911
Protein name: Sodium/iodide cotransporter

Targets:
1. SLC5A5 up-regulates the activity of iodide (small molecule) by chemical activation. PMID 14623893
2. SLC5A5 up-regulates the quantity of iodide (small molecule) by relocalization. PMID 28192058
3. SLC5A5 up-regulates the quantity of sodium(1+) (chemical) by relocalization. PMID 28192058